Organism: Homo sapiens
Source: CORUM
Purification: electrophoretic mobility shift assay
Reference: PMID 10786834

Subunits (3):
- NCBP1 (nuclear cap binding protein subunit 1): Nuclear cap-binding protein subunit 1
- NCBP2 (nuclear cap binding protein subunit 2): Nuclear cap-binding protein subunit 2
- PHAX (phosphorylated adaptor for RNA export): Phosphorylated adapter RNA export protein

Complex: PHAX-CBC complex (cap binding complex)
In metazoa, assembly of spliceosomal U snRNPs requires nuclear export of U snRNA precursors. Export depends upon the RNA cap structure, nuclear cap-binding complex (CBC), the export receptor CRM1/Xpo1, and RanGTP. PHAX (phosphorylated adaptor for RNA export) is an additional factor required for U snRNA export complex assembly in vitro. In vivo, PHAX is required for U snRNA export but not for CRM1-mediated export in general. PHAX is phosphorylated in the nucleus and then exported with RNA to the cytoplasm, where it is dephosphorylated. PHAX phosphorylation is essential for export complex assembly while its dephosphorylation causes export complex disassembly. The compartmentalized PHAX phosphorylation cycle can contribute to the directionality of export. PHAX binding to CBC is greatly increased by the presence of capped RNA.
Functions: RNA binding; nucleus; cytoplasm; RNA transport; RNA transmembrane transporter activity; nuclear transport
